alpha-ketoisocaproic acid
Mus musculus, Comparative Toxicogenomics Database, MeSH C013082

Alpha-ketoisocaproic acid results in increased secretion of protein:
- Ins1 (PMID 29161229)

Interactions in context:
- [alpha-ketoisocaproic acid co-treated with monomethyl succinate] inhibits the reaction [Palmitates results in decreased expression of SLC2A4 mRNA] (PMID 21802492)
- SLCO1A4 protein affects the abundance of alpha-ketoisocaproic acid (PMID 21561886)

Effects on cell and tissue processes:
- alpha-ketoisocaproic acid results in decreased acetyl-CoA carboxylase activity, in Embryo, Mammalian, Fibroblasts (PMID 39695227)
- alpha-ketoisocaproic acid results in increased AMP-activated protein kinase activity, in Embryo, Mammalian, Fibroblasts (PMID 39695227)
- [Nicotine results in increased abundance of alpha-ketoisocaproic acid] which results in increased modulation by symbiont of host process, in Feces (PMID 29035044)
- [Benzene affects oxoacid metabolic process] which results in decreased abundance of alpha-ketoisocaproic acid, in Serum (PMID 38866309)
- IGF2BP1 protein inhibits the reaction [[Benzene affects oxoacid metabolic process] which results in decreased abundance of alpha-ketoisocaproic acid], in Serum (PMID 38866309)
